C8y-C8y:C6a+*-*+O1a:C8x+C8y-C8x+C8y; C8y-C8y:X+*-*+O1a:C8x+C8y-C8x+C8y
KEGG reaction class RC00427 (atom-type changes at the reaction centre, the different atoms and the matched atoms)

Substrate-product pairs
* Catechol / 2-Chlorobenzoate

Reactions
* 2-Chlorobenzoate + Oxygen + NADH <=> Cl- + Catechol + NAD+ + CO2 (R01033)

Pathways
* Fluorobenzoate degradation (rn00364)
* Microbial metabolism in diverse environments (rn01120)
* Degradation of aromatic compounds (rn01220)

Orthologs
* 2-halobenzoate 1,2-dioxygenase large subunit [EC:1.14.12.13] (K08686)
* 2-halobenzoate 1,2-dioxygenase small subunit [EC:1.14.12.13] (K20808)
* 2-halobenzoate 1,2-dioxygenase electron transfer component [EC:1.18.1.3] (K20809)
